Organism: Homo sapiens
Source: OmniPath curated transcription factor targets

Targets, with the resources that list them (5):
- BRCA1 (BRCA1 DNA repair associated): CollecTRI, DoRothEA, HTRI, HTRIdb; PMID 17106239
- CUX1 (cut like homeobox 1): CollecTRI, DoRothEA, TRRUST; PMID 18347061
- MAP3K5 (mitogen-activated protein kinase kinase kinase 5): CollecTRI, DoRothEA, DoRothEA-A, HTRI, HTRIdb, TFactS, TRRUST; PMID 16512785
- MT1G (metallothionein 1G): CollecTRI, DoRothEA, HTRI, HTRIdb; PMID 15735762
- MYCN (MYCN proto-oncogene, bHLH transcription factor): CollecTRI, DoRothEA, DoRothEA-A, ExTRI, HTRI, HTRIdb, NTNU.Curated, TFactS; PMID 12438307

Transcription factor: E2F2 (E2F transcription factor 2)
